EC 3.1.3.55: caldesmon-phosphatase

Class: Hydrolases (EC 3.-.-.-) > Acting on ester bonds (EC 3.1.-.-) > Phosphoric monoester hydrolases (EC 3.1.3.-)
Reaction catalysed:
- [caldesmon] phosphate + H2O = [caldesmon] + phosphate
Comments:
- Dephosphorylation activates the calmodulin- and actin-binding ability of caldesmon.
